Pathway figure: Melanin biosynthetic pathway
Paper: Natural Pigments Production and Their Application in Food, Health and Other Industries. Eleonora Di Salvo, et al. Nutrients. 2023 Apr;15(8). PMC10144550, F10

Caption: Schematic representation of melanin biosynthetic pathway.
